MNXR182594: lactate oxidation

Reaction: ubiquinol-2 + pyruvate = ubiquinone-6 + (S)-lactate
Not balanced or not checked.

The same reaction in each source database:
- ModelSEED rxn38897 (lactate oxidation; L-LACTDEHYDROGFMN-RXN.c.chlamyexp.UBIQUINOL-30_UBIQUINONE-6): L-Lactate + Ubiquinone-6 = Pyruvate + QH2
